Organism: Homo sapiens
Source: HPA subcellular, additional location

Members (9):
1. ARMCX6, CDH5, CFAP53, GDF6, ICAM3, RTEL1, TMEM205, TNFAIP2, UTP18

Category: Nuclear membrane;Nucleoplasm